Reaction: NADH + H(+) + pentane + O2 = (2R)-pentan-2-ol + NAD(+) + H2O
Mass and charge balanced.
Compounds:
- NADH (MNXM10; chebi:57945), C21H27N7O14P2, charge -2, SMILES NC(=O)C1=CN([C@@H]2O[C@H](COP(=O)([O-])OP(=O)([O-])OC[C@H]3O[C@@H](N4C=NC5=C4N=CN=C5N)[C@H](O)[C@@H]3O)[C@@H](O)[C@H]2O)C=CC1
- H(+) (MNXM1; mnx:PROTON), H, charge 1, SMILES [H+]
- pentane (MNXM73202; chebi:37830), C5H12, charge 0, SMILES CCCCC
- O2 (MNXM735438; chebi:15379), O2, charge 0, SMILES O=O
- (2R)-pentan-2-ol (MNXM116967; metacycM:CPD-19083), C5H12O, charge 0, SMILES CCC[C@@H](C)O
- NAD(+) (MNXM8; chebi:57540), C21H26N7O14P2, charge -1, SMILES NC(=O)C1=CC=C[N+]([C@@H]2O[C@H](COP(=O)([O-])OP(=O)([O-])OC[C@H]3O[C@@H](N4C=NC5=C4N=CN=C5N)[C@H](O)[C@@H]3O)[C@@H](O)[C@H]2O)=C1
- H2O (WATER; mnx:WATER), H2O, charge 0, SMILES [H]O[H]

The same reaction in each source database:
- ModelSEED: NADH + O2 + H+ + n-pentane = H2O + NAD + (2R)-2-pentanol

Names: methane monooxygenase (particulate)
EC numbers: 1.14.18.3 (methane monooxygenase (particulate))
Source identifiers: ModelSEED rxn42079
MetaNetX MNXR197008
